Relations of Homo sapiens SLC35B4 in Recon X, through Pathway Commons
These relations were computed from reaction records, so a cited paper may support only one of the underlying steps.

SLC35B4 catalyses a step that follows the step catalysed by CMPK1 [PMID 1730575, 3093474, 10393322, 10462544, 11912132, 15082721 and 2 more]; DHCR24 [PMID 1730575, 3093474, 7050120, 10393322, 15082721, 15607426 and 1 more]; DPAGT1 [PMID 1730575, 3093474, 10393322, 15082721, 15607426, 15911612]; ENPP1 [PMID 1730575, 3093474, 10393322, 15082721, 15607426, 15911612]; ENPP2 [PMID 1730575, 3093474, 10393322, 15082721, 15607426, 15911612]; ENTPD4 [PMID 1730575, 3093474, 9556635, 10393322, 10393803, 10858452 and 3 more]; GALE [PMID 1730575, 3093474, 10393322, 11117433, 15082721, 15607426 and 1 more]; SLC35A2 [PMID 1730575, 3093474, 8889805, 9010752, 9399569, 9562625 and 5 more]; SLC35A3 [PMID 1730575, 3093474, 10393322, 15082721, 15607426, 15911612]; SLC35D1 [PMID 1730575, 3093474, 10393322, 11322953, 15082721, 15607426 and 1 more]; SLC35D2 [PMID 1730575, 3093474, 10393322, 15082721, 15607426, 15911612]; UCK1 [PMID 1730575, 3093474, 8812458, 10393322, 11306702, 12199906 and 3 more]; UCK2 [PMID 1730575, 3093474, 8812458, 10393322, 11306702, 12199906 and 3 more]; UGP2 [PMID 1730575, 3093474, 9119383, 10393322, 15082721, 15607426 and 1 more]; UXS1 [PMID 1730575, 3093474, 4293108, 8496172, 11877387, 15911612].
SLC35B4 catalyses a step that precedes the step catalysed by ALG5 [PMID 1730575, 3093474, 8280060, 10359825, 10393322, 15082721 and 2 more]; CMPK1 [PMID 1730575, 3093474, 10393322, 10462544, 11912132, 15082721 and 2 more]; DHCR24 [PMID 1730575, 3093474, 7050120, 10393322, 15082721, 15607426 and 1 more]; ENPP1 [PMID 1730575, 3093474, 10393322, 15082721, 15607426, 15911612]; ENPP2 [PMID 1730575, 3093474, 10393322, 15082721, 15607426, 15911612]; GALE [PMID 1730575, 3093474, 10393322, 11117433, 15082721, 15175331 and 2 more]; GYG1 [PMID 1730575, 3093474, 8602861, 9857012, 10393322, 15082721 and 3 more]; GYG2 [PMID 1730575, 3093474, 8602861, 9857012, 10393322, 15082721 and 3 more]; GYS1 [PMID 1730575, 3093474, 8602861, 9857012, 10393322, 15082721 and 3 more]; GYS2 [PMID 1730575, 3093474, 8602861, 9857012, 10393322, 15082721 and 3 more]; NT5C3A [PMID 1730575, 3093474, 10393322, 11795870, 15082721, 15607426 and 1 more]; SLC35A2 [PMID 1730575, 3093474, 8889805, 9010752, 9399569, 9562625 and 5 more]; SLC35A3 [PMID 1730575, 3093474, 10393322, 15082721, 15607426, 15911612]; SLC35D1 [PMID 1730575, 3093474, 10393322, 11322953, 15082721, 15607426 and 1 more]; SLC35D2 [PMID 1730575, 3093474, 10393322, 15082721, 15607426, 15911612]; UGDH [PMID 1730575, 3093474, 9296457, 9737970, 10393322, 15082721 and 2 more]; UGP2 [PMID 1730575, 3093474, 9119383, 10393322, 15082721, 15607426 and 1 more].
SLC35B4 controls transport of the chemical UDP-D-glucose(2-) [PMID 1730575, 3093474, 10393322, 15082721, 15607426, 15911612]; UDP-alpha-D-xylose(2-) [PMID 1730575, 3093474, 15911612]; uridine 5'-monophosphate(2-) [PMID 1730575, 3093474, 10393322, 15082721, 15607426, 15911612].